ASAP2 (ArfGAP with SH3 domain, ankyrin repeat and PH domain 2)
Signalling relations curated in SPIKE. Organism: Homo sapiens.

Interacts with: SLK [PMID 17474147]; FASTKD4 (IP) [PMID 17353931]; FYN [PMID 17474147]; GRB2 [PMID 17474147]; NCK1 [PMID 17474147]; THSD7A (Y2H) [PMID 12421765]; SRC [PMID 17474147]; CBLB [PMID 17255943]; UBC (IP) [PMID 17255943]; AHSA1 [PMID 17474147]; CRK [PMID 17474147]; SH3KBP1 [PMID 17255943]; PLCG1 [PMID 17474147]; PIK3R1 [PMID 17474147]; NCOA1 [PMID 17474147]